Type: protein
Organism: Homo sapiens

Curated causal relations that act on it:
AREL1 (Apoptosis-resistant E3 ubiquitin protein ligase 1) destabilizes [this protein] by ubiquitination.
  Evidence (PMID 34584540; Homo sapiens, HEK-293 cell): Therefore, these results implied that AREL1 ubiquitinates and promotes the degradation of [this protein].

Regulated entity: MTX2
Identifier: O75431
Protein name: Metaxin-2